Gbp4 (MGI:MGI:97072)
GO-CAM causal activity model. Organism: Mus musculus.

Annotated activities:
- Gbp4 acts causally upstream of or within cellular response to type II interferon [direct assay: PMID 18025219]
- Gbp4 acts causally upstream of or within negative regulation of interferon-alpha production [mutant phenotype: PMID 22095711]
- Gbp4 acts causally upstream of or within regulation of defense response to virus [mutant phenotype: PMID 22095711]
- Gbp4 acts causally upstream of or within negative regulation of protein phosphorylation [direct assay: PMID 22095711]
- Gbp4 acts causally upstream of or within negative regulation of protein import into nucleus [direct assay: PMID 22095711]
- Gbp4 acts causally upstream of or within negative regulation of protein ubiquitination [genetic interaction: PMID 22095711]
- Gbp4 acts causally upstream of or within negative regulation of transcription by RNA polymerase II [genetic interaction: PMID 22095711]
- Gbp4 has protein binding; input Irf7 [physical interaction: PMID 22095711]